D-galactose 6-phosphate degradation in Staphylococcus aureus (strain MRSA252)

Class: Carbohydrate metabolism

Sub-pathway: D-tagatose 6-phosphate from D-galactose 6-phosphate
Step 1 of 1: Galactose-6-phosphate isomerase subunit LacA, gene lacA (SAR2286), UniProt Q6GEN4, EC 5.3.1.26
  aldehydo-D-galactose 6-phosphate = keto-D-tagatose 6-phosphate [RHEA:13033]
  Evidence for the pathway: by sequence model
Step 1 of 1: Galactose-6-phosphate isomerase subunit LacB, gene lacB (SAR2285), UniProt Q6GEN5, EC 5.3.1.26
  aldehydo-D-galactose 6-phosphate = keto-D-tagatose 6-phosphate [RHEA:13033]
  Evidence for the pathway: by sequence model
